Pathway figure: Proposed mechanism: 1: Under physiological conditions, extracellular ATP regulates several intracellular signaling pathways, which involves also calcium compartmentalization
Paper: Altered responsiveness to extracellular ATP enhances acetaminophen hepatotoxicity. Sylvia S Amaral, et al. Cell Commun Signal. 2013;11:10-10. PMC3608937, F7

Caption: Proposed mechanism: 1: Under physiological conditions, extracellular ATP regulates several intracellular signaling pathways, which involves also calcium compartmentalization. 2–3: Acetaminophen incubation directly causes hepatocyte necrosis, calcium imbalance and further ATP release. 4: In parallel, challenged viable hepatocytes up-regulate several purinergic receptors, probably as a regulatory homeostatic strategy, causing ATP hyper-responsiveness. Binding of extracellular ATP to purinergic receptors increases intracellular Ca2+ and pulses, which accounted to additional cell necrosis, reverberating APAP-induced death. Dampening of extracellular ATP signalling or reducing intracellular Ca2+ availability significantly reduced hepatocyte necrosis. Data from FHF patients suggest that a similar necrosis-amplification pathway may be involved in organ injury progression.
